A human disease entry

## Pathogens
- Alkhumra hemorrhagic fever virus

Name of this disease: Alkhumra hemorrhagic fever
KEGG disease H01560
Category: Viral infectious disease

Alkhumra hemorrhagic fever is a severe, often fatal, infectious disease caused by Alkhumra hemorrhagic fever virus (AHFV), a flavivirus in the Flaviviridae family of +ssRNA viruses, and transmitted by Ixodoidea ticks. AHFV was first isolated in 1994-1995 in the Al Khumra district, Jeddah, Saudi Arabia. Full genome sequencing has indicated that AHFV is a distinct variant of Kyasanur Forest disease virus.

## Parent group
- Arthropod-borne viral fever

## Classification
- Human diseases in ICD-11 classification > 01 Certain infectious or parasitic diseases > Certain arthropod-borne viral fevers > 1D4C  Alkhurma haemorrhagic fever
- Genome-based classification of infectious diseases > Viral infections > Infections caused by +ssRNA viruses

## Cross-references
- ICD-11: 1D4C
- MeSH: D004669

## References
- Madani TA et al. Complete genome sequencing and genetic characterization of Alkhumra hemorrhagic fever virus isolated from Najran, Saudi Arabia. Intervirology 57:300-10 (2014) doi:10.1159/000362334
- Madani TA et al. Alkhumra (Alkhurma) virus outbreak in Najran, Saudi Arabia: epidemiological, clinical, and laboratory characteristics. J Infect 62:67-76 (2011) doi:10.1016/j.jinf.2010.09.032
- Alzahrani AG et al. Alkhurma hemorrhagic fever in humans, Najran, Saudi Arabia. Emerg Infect Dis 16:1882-8 (2010) doi:10.3201/eid1612.100417
